# LldR regulon

Organism: Magnetospirillum magnetotacticum MS-1
Source: RegPrecise 3
Regulator type: Transcription factor
Regulation mode: repressor
Size: 4 genes in 4 operons
Method: comparative genomics reconstruction; positions are relative to the first gene's start codon

Regulated operons:
- lldR. Site: GTGGTAACAAAATTTGACCAG at -105 (score 5.6). Genes: lldR (Magn03010148): Lactate-responsive regulator LldR, GntR family.
- lldP. Site: CTGGTCAAATTTTGTTACCAC at -96 (score 5.3). Genes: lldP (Magn03010149): L-lactate permease.
- lldE. Site: TTGGCAAAATAATTTTACCAC at -117 (score 5.8). Genes: lldE (Magn03010147): L-lactate dehydrogenase, Fe-S oxidoreductase subunit LldE.
- lldR. Site: GTGGATAAAACTTTTTACCAC at -118 (score 4.7). Genes: lldR (Magn03010985): Lactate-responsive regulator LldR, GntR family.

Biological process: Lactate utilization
Effector: L-lactate
Regulator family: GntR/Others
Regulator locus tag: Magn03010985, Magn03010148
Regulog: LldR - Rhodospirillales
